MIR1-1
Type: microRNA
Organism: Homo sapiens
Identifier: URS000075CF56_9606

Curated causal relations that act on it:
- FOXO3 (Forkhead box protein O3) up-regulates the quantity of MIR1-1 (microRNA) by transcriptional regulation.
  Evidence (PMID 25477897; Mus musculus): The three miR-29 family members in mouse bone marrow cells reduced the level of TET2 as well as its metabolic by-product, 5hmC
- MYF5 (Myogenic factor 5) up-regulates the quantity of MIR1-1 (microRNA) by transcriptional regulation (indirect).
  Evidence (PMID 21730352; Mus musculus): We provide evidence that PU.1 directly controls expression of at least 4 of these miRs (miR-146a, miR-342, miR-338, and miR-155) through temporally dynamic occupation of binding sites within regulatory chromatin regions adjacent to their genomic coding loci. We conclude that PU.1 bound to open chromatin near 4 of its induced miR loci with 2 types of kinetics: (1) permanent (miR-146a, miR-342, and miR-338) and (2) transient (miR-155) during myeloid differentiation.